Cell type: LTHSC
Species: Mus musculus
Database: MetaMarkers
Tissue: bone marrow

Top markers by recurrence across datasets (200):
Pf4 Nrgn Apoe Gata2 Nt5c3 Slc14a1 Ctla2a Dapp1 Ldha Serpina3g Plxnc1 Hk1 Rap1b Cavin2 Nedd4 H2-K1 Nomo1 F2r Mpl Fli1 Vamp5 Tmem40 Muc13 Zyx Mycn
Cd9 Nfix Lgals9 Sdsl Ppif Eif4a2 Cdk4 Zfp385a Pdcd4 Hspa9 S100a1 Zfpm1 Meis1 Puf60 Cnbp Gse1 Rplp2 Tgfbr3 Ywhab Nucleolin Rps15 Atxn7l3b Ca2 Nucb1 Mfsd2b
Etfb Rps18 Polr1d Rpl6 H3f3b Serinc3 Hsp90aa1 Anp32e Mcm2 Lmo2 Ncor1 Sfpq Mtch1 Rpl14 Hmgb3 Ndufb9 Tpm1 Slc48a1 Pttg1ip Mapre1 Prdx4 Unc119 Hnrnpr Atp5mc3 Rer1
Sdcbp Ndufa7 Usp5 Hsbp1 H2-T23 Uba1 Polr2f Plek Rgs18 Snw1 Csk Ccnd3 G3bp1 Map2k2 Cct7 Snx3 Gp5 Vcl Serbp1 Ifitm3 Rbbp7 Fermt3 Rab14 Hdgf Atp5if1
Srgn Tspan32 Srsf2 St3gal4 Tcp1 Pcnt Spred1 Srsf4 Gripap1 Prps1 Sumo2 Atp5f1a Tomm70a Pcbp1 Pola1 Ehd3 Rps26 Eif5b Drap1 Rps28 Mcm6 Mif Cox6b1 Ifitm2 Sfxn1
Gabarap Cux1 Eif4b Bcas2 Gata1 Slc25a5 Sec23b Emp3 Tceal9 Rnf4 Aqp1 Ywhah Elavl1 Rps21 Angpt1 H1f10 Sord Tpi1 Eif5a Ptgs1 Gfi1b Cbx5 Gnas Cltb Eif1
Hsp90ab1 Irf2bp1 Vamp8 Mprip Psmc3 Mdh2 Krr1 Eif4g2 Rasa3 Hp1bp3 Pbrm1 Adam10 Ppic Bsg Gabarapl1 Tmpo Ptprcap Mcm3 Cdca7 Vars1 Tagln2 Mrps14 Gng5 Atp5mc1 Ankrd10
Atp5f1d Cavin3 Mbtd1 Utrn Arap1 Atp5pd Mecom Sav1 Ppfia1 Hnrnpab Hnrnpf Cit Rab27b Mafg Aldh2 Gnb4 Srrt Apex1 Fsaf1 Atp13a2 U2af1 Tgfb1 Dnpep Cox6a1 Wbp2
